Gluconeogenesis in Ruegeria sp. (strain TM1040) (Silicibacter sp.)

Class: Carbohydrate biosynthesis

Member: Phosphoenolpyruvate carboxykinase (ATP), gene pckA (TM1040_2442), UniProt Q1GDU2, EC 4.1.1.49
  oxaloacetate + ATP = phosphoenolpyruvate + ADP + CO2 [RHEA:18617]
  Cofactors: Mn(2+)
  Location: Cytoplasm
  Function: Involved in the gluconeogenesis. Catalyzes the conversion of oxaloacetate (OAA) to phosphoenolpyruvate (PEP) through direct phosphoryl transfer between the nucleoside triphosphate and OAA.
  Evidence for the pathway: by sequence model
Member: Glucose-6-phosphate isomerase, gene pgi (TM1040_0378), UniProt Q1GJQ5, EC 5.3.1.9
  alpha-D-glucose 6-phosphate = beta-D-fructose 6-phosphate [RHEA:11816]
  Location: Cytoplasm
  Evidence for the pathway: by sequence model
Member: Triosephosphate isomerase, gene tpiA (TM1040_0764), UniProt Q1GIL9, EC 5.3.1.1
  D-glyceraldehyde 3-phosphate = dihydroxyacetone phosphate [RHEA:18585]
  Location: Cytoplasm
  Evidence for the pathway: by sequence model
